Curated chemical-gene interactions, Comparative Toxicogenomics Database
Organism: Rattus norvegicus

Interactions in context:
- [CYP2B1 protein results in increased metabolism of 4-vinylcyclohexene] which results in increased abundance of the compound (PMID 11368546)
- [CYP2E1 protein results in increased metabolism of 4-vinylcyclohexene] which results in increased abundance of the compound (PMID 11368546)

Effects on cell and tissue processes:
- the compound results in increased apoptotic process, in Ovarian Follicle (PMID 26117601)

Compound: 1,2-epoxy-4-vinylcyclohexane (MeSH C118009)
